Brain derived neurotrophic factor
Organism: Rattus norvegicus. WikiPathways WP2148.
Classified as: brain-derived neurotrophic factor signaling pathway

Brain-derived neurotrophic factor (BDNF) is a growth factor found in the central and peripheral nervous systems. BDNF binds to two well-characterized receptors, TrkB and p75 (aka, low-affinity nerve growth factor receptor) to influence neuronal cell survival and differentiation. In the hippocampus, BDNF activity is also implicated in learning and memory.

Interactions (the order is not curated; it follows the arrows of the diagram):
1. BDNF [nucleus] -> proBDNF (dashed line)
2. proBDNF -> proBDNF [extracellular region] (dashed line)
3. proBDNF [extracellular region] -> mBDNF [extracellular region] (catalysed by plasmin [extracellular region]; dashed line; PMID 15486301)
4. proBDNF [extracellular region] -> p75 (Ngfr) (PMID 16025106)
5. mBDNF [extracellular region] -> TrkB (Ntrk2) (PMID 21756980)
6. TrkB (Ntrk2) -> Ras (Kras)
7. Ras (Kras) -> Raf (Raf1)
8. Raf (Raf1) -> MAP2K1
9. MAP2K1 -> Erk2 (MAPK 1) (Mapk1)
10. Erk2 (MAPK 1) (Mapk1) -> Cell survival, Hippocampal Plasticity, Long term potentiation
11. p75 (Ngfr) -> Apoptosis, Atrophy, Long term depression
12. plasminogen (Plg) [extracellular region] => plasmin [extracellular region] (catalysed by tPA (Plat) [extracellular region])
13. PAI-1 (Serpine1) [extracellular region] -| tPA (Plat) [extracellular region]

Genes and proteins (10): Bdnf, Ntrk2, Plat, Serpine1, Mapk1, Ngfr, Plg, Map2k1, Kras, Raf1

Diagram labels: Nucleus; MAPK Pathway
References:
- Neeley EW et al. (2011) Prenatal stress differentially alters brain-derived neurotrophic factor expression and signaling across rat strains. Neuroscience. PMID 21497180
- Ding Q et al. (2011) Exercise influences hippocampal plasticity by modulating brain-derived neurotrophic factor processing. Neuroscience. PMID 21756980
- Woo NH et al. (2005) Activation of p75NTR by proBDNF facilitates hippocampal long-term depression. Nat Neurosci. PMID 16025106
- Pang PT et al. (2004) Cleavage of proBDNF by tPA/plasmin is essential for long-term hippocampal plasticity. Science. PMID 15486301